1D-chiro-inositol(out) + 2 Na(+)(out) = 1D-chiro-inositol(in) + 2 Na(+)(in)
Rhea reaction RHEA:73315

Left side:
- 1D-chiro-inositol (outside): CHEBI:27372; formula C6H12O6, charge 0; SMILES O[C@H]1[C@H](O)[C@H](O)[C@@H](O)[C@H](O)[C@H]1O
- 2 x Na(+) [sodium(1+)] (outside): CHEBI:29101; formula Na, charge 1; SMILES [Na+]
Right side:
- 1D-chiro-inositol (inside): CHEBI:27372; formula C6H12O6, charge 0; SMILES O[C@H]1[C@H](O)[C@H](O)[C@@H](O)[C@H](O)[C@H]1O
- 2 x Na(+) [sodium(1+)] (inside): CHEBI:29101; formula Na, charge 1; SMILES [Na+]
Reaction SMILES (left to right): O[C@H]1[C@H](O)[C@H](O)[C@@H](O)[C@H](O)[C@H]1O.[Na+].[Na+]>>O[C@H]1[C@H](O)[C@H](O)[C@@H](O)[C@H](O)[C@H]1O.[Na+].[Na+]
Status: approved, transport across a membrane, chemically balanced.

Enzymes curated in Swiss-Prot (6 proteins, 6 organisms):
- Homo sapiens (Human): SLC5A11, Sodium/myo-inositol cotransporter 2 (Q8WWX8; experimental; PMID:19032932)
- Oryctolagus cuniculus (Rabbit): SLC5A11, Sodium/myo-inositol cotransporter 2 (Q28728; experimental; PMID:12133831, PMID:15181167)
- Rattus norvegicus (Rat): Slc5a11, Sodium/myo-inositol cotransporter 2 (Q9Z1F2; experimental; PMID:17932225)
- Bos taurus (Bovine): SLC5A11, Sodium/myo-inositol cotransporter 2 (Q3ZC26; by similarity)
- Mus musculus (Mouse): Slc5a11, Sodium/myo-inositol cotransporter 2 (Q8K0E3; by similarity)
- Sus scrofa (Pig): SLC5A11, Sodium/myo-inositol cotransporter 2 (A8I1B9; by similarity)

Literature: PMID:19032932
